SynGO synapse annotation of GRIA3
GO-CAM causal activity model. Organism: Homo sapiens.
Rationale: Characterisation of AMPA receptor subunits from outside-out patches from transfected HEK cells. rule: NAS_MFCC-BP rationale: Protein has ligand-gated ion channel receptor activity and is localized in the presynaptic membrane (shown with high-resolution technique). The inference to term ligand-gated ion channel activity involved in regulation of presynaptic membrane potential (GO:0099507) is trivial and non-controversial. Pinf_CC: [P19492] SyNGO ID 3834 (PMID:12761821, EM). Experimental description: Human AMPA receptor cDNA was cloned from a human hippocampus cDNAbank(Stratagene,Amsterdam,TheNetherlands).Subunit cDNA was produced by PCR mutagenesis. The constructs were each subcloned into pcDNA3 expression vectors for transfection (Invitro- gen, Groningen, The Netherlands). Transformed human embryonic kidney (HEK) 293 cells were cultured in Dulbecco's Modified Eagle's medium (DMEM), supplemented with 10% fetal calf serum, 100 U/ mL penicillin and 100 mg/mL streptomycin at 37 8C in a 5% CO2 : 95% air incubator.
Gene products: GRIA3

Annotated activities:
1. ligand-gated monoatomic ion channel activity involved in regulation of presynaptic membrane potential, enabled by GRIA3 [author statement without traceable support, cell-based assay, over expression analysis, patch-clamp recording: PMID 12670305]